Organism: Marinomonas sp. (strain MWYL1)

Sub-pathway: sulfite from sulfate
Step 1 of 3: Sulfate adenylyltransferase subunit 2, gene cysD (Mmwyl1_2182), UniProt A6VXC5, EC 2.7.7.4
  sulfate + ATP + H(+) = adenosine 5'-phosphosulfate + diphosphate [RHEA:18133]
  Evidence for the pathway: by sequence model

Pathway: hydrogen sulfide biosynthesis (sulfur metabolism) in Marinomonas sp. (strain MWYL1).
